A mathematical model

Compartments: Retina (size 3)

Species
- C3: symbol mwad719b28_6c64_4ed9_a697_6f19d34a95c1; initial 5.4
- C5: symbol mw5210442a_881c_4fda_870b_2601c91b5614; initial 0.37
- C6: symbol mwb1137e56_3ec1_4117_99af_4ed7d0677174; initial 0.5
- C7: symbol mwe1946e1d_b8e1_498a_a692_fe04a324731b; initial 0.5
- C8: symbol mwddb49778_4c57_4d0c_a3ff_92a212c4fd3d; initial 0.36
- C9: symbol mwe8301fc6_ff14_4c1d_a2a6_31ac3bbb656b; initial 0.9
- B: symbol mwc3729905_5e61_4cca_b5f2_565b19ababb4; initial 2.2
- D: symbol mw96d04a82_c2a5_49e8_b6dd_cc342aaddf92; initial 0.083
- I: symbol mwc2cb0f06_03d4_46b9_85ea_a3c03ffd7b23; initial 0.4
- P: symbol mw87cd25f2_00a3_4fa4_bd58_e08bf0e6c6b0; initial 0.47
- H: symbol mw9e59d710_7556_4206_86b5_0a7607471950; initial 3.2
- CR1: symbol mw77e4f0c3_45f6_47b3_8b14_283a2f78d947; initial 0.0083
- DAF: symbol mwb77f7a98_d479_471b_a7cf_1639ed00e82c; initial 0.027
- Vn: symbol mw16ffea05_64b9_43aa_b523_bfec6176e2d6; initial 6
- Cn: symbol mw6fd7f469_92b9_455e_8a19_caf1e226e786; initial 0.43
- CD59: symbol mw1e5a5d89_564c_4116_b868_3a7bcddcdb3c; initial 0.21
- Surface host: symbol mw2c24dcd1_8d05_4ff8_a502_0492c1b800b9; initial 12.0611
- H2O: symbol mw13614692_653b_410f_a434_9a1f4b793b57; initial 0
- drug: symbol mwcbc9a4df_7476_45f5_8bab_d140083aea86; initial 0
- Host compl deposit: symbol mwcb966bad_3c41_4149_8896_1eab7733fd37; initial 0. [Host compl deposit] = [C3b host] + [iC3b host] + [C3dg host] + [C3bBb host]+ [C3bBbC3b host] + [MAC host] + [C3bB host] + [C3bBbC3bC5bC6 host]+ [C5b7 host] + [C5b8 host]+ [C5b9_1 host]+[C5b9_2 host]+[C5b9_3 host]+[C5b9_4 host]+[C5b9_5 host]+ [C5b9_6 host]+[C5b9_7 host]+[C5b9_8 host]+[C5b9_9 host]+[C5b9_10 host]
- Terminal_fluid_phase: symbol mwc607614a_b0ab_4b15_9134_65e5e414d127; initial 0. [Terminal_fluid_phase] = [hC5b7 fluid] + [C5b8 fluid] + [C5b7 micelle]+ [VnC5b7 fluid] + [VnC5b8 fluid] + [VnC5b9_1 fluid]+ [CnC5b7 fluid] + [CnC5b8 fluid] + [CnC5b9_1 fluid]+ [C5b9_1 fluid]
- sC5b9: symbol mw4a090dff_6bf9_4116_8ed5_872168c392c7; initial 0
- C3d_Ab_Wilcox: symbol mw11b8d967_4ed1_4c89_9d5c_778b7e2563c4; initial 0
- C3b_fluid_sum: symbol mw6349bf9f_5e85_42df_b956_90fd462bf2b1; initial 0
- C3b_surf_deposit: symbol mwd8e4f852_0fd1_4640_b1b8_079c2ff4bbad; initial 0. [C3b_surf_deposit] = [C3b host] + [iC3b host] + [iC3bP host] + [C3bBb host] + [C3bBbC3b host]+ [C3bBbC3bCR1 host] + [C3bBbC3bDAF host] + [C3bBbC3bH host] + [C3bBbP host]+ [C3bBbC3bP host] + [C3bBP host] + [C3bBbC3bPC5 host] + [C3bBbC3bC5 host] + [C3bBbC3bPC5b host] + [C3bBbC3bC5b host] + [C3bBbC3bPC5bC6 host] + [C3bBbC3bC5bC6 host]+ [C3bCR1 host] + [C3bH host] + [C3bB host] + [C3bBbH host] + [C3bBbCR1 host] + [C3bBbDAF host] + [iC3bCR1 host]
- Total_surface: symbol mw61febde2_4836_4115_93a4_60744307fd49; initial 0. [Total_surface] = [Surface host] + [C3bBb host] + [C3bBbC3b host] + [C3bBbC3bCR1 host] + [C3b host]+ [C3bBbC3bDAF host] + [C3bBbC3bH host] + [C3bBbP host] + [C3bBbC3bP host] + [C3bBP host]+ [iC3b host] + [iC3bP host] + [C3bBbC3bPC5 host] + [C3bBbC3bC5 host] + [C3bBbC3bPC5b host]+ [C3bBbC3bC5b host] + [C3bBbC3bPC5bC6 host] + [C3bBbC3bC5bC6 host] + 4 * [C5b7 host] + [C3bCR1 host]+ [C3bH host] + [C3bB host] + [C3bBbH host] + [C3bBbCR1 host] + [C3bBbDAF host]+ [iC3bCR1 host] + [C3dg host] + 4 * [C5b8 host] + 4 * [C5b9_1 host] + 4 * [C5b9_2 host]+ 4 * [C5b9_3 host] + 4 * [C5b9_4 host] + 4 * [C5b9_5
- C3bBbC3b_P_sum: symbol mwe7600061_3be0_429a_aaa0_dc2082e28617; initial 0
- C3_ugmL: symbol mwc6945a62_b552_43ee_b5ee_80a5ac1442f4; initial 0
- C3a_ugmL: symbol mw88a24b6e_9df1_422a_b115_add378c2b8d1; initial 0
- C3b_fluid_ugmL: symbol mwc8eb8779_7781_48fb_98da_cdec57a35437; initial 0
- C3b_host_ugmL: symbol mw3eb83c8a_60aa_400e_8f33_d0ea2f0144c2; initial 0
- iC3b_fluid_ugmL: symbol mw79626e8c_0286_4b93_9e15_a4bc09d613a0; initial 0
- iC3b_host_ugmL: symbol mw556128e8_f654_47a7_9e22_1517b52d05e2; initial 0
- C3dg_host_ugmL: symbol mwecc36361_795c_47da_90a6_90b360e7c6a9; initial 0
- C3dg_fluid_ugmL: symbol mw455fd045_e1d3_4009_a8d9_95cc7918e10e; initial 0
- C5_ugmL: symbol mwb0d49f28_79db_4493_99ac_047549ebce2f; initial 0
- C5a_ugmL: symbol mw455f98ba_69ec_4d5d_9387_b7bf6be011ad; initial 0
- C6_ugmL: symbol mw6657b70a_e6e1_4c95_bfef_277d927bf369; initial 0
- C7_ugmL: symbol mw504415e8_226b_46a8_91b8_1b0e5dbbfeaf; initial 0
- C8_ugmL: symbol mw07397d53_00f2_4347_8e7b_4e74d8b37b81; initial 0
- C9_ugmL: symbol mw1011d611_6b98_4a39_8e3b_66745d772797; initial 0
- Bb_ugmL: symbol mw322c8ad3_7fae_4668_af44_90873b101079; initial 0
- B_ugmL: symbol mw5b26843e_38a5_49d1_b2c3_f1124e1e8082; initial 0
- D_ugmL: symbol mw512a1bf7_e135_4483_bb51_865d1e096738; initial 0
- I_ugmL: symbol mwb3850e15_b159_43c6_b013_12089b99066e; initial 0
- H_ugmL: symbol mw7d017bcd_ced0_4440_b935_0f79c5c937cc; initial 0
- CR1_ugmL: symbol mw08705f9d_6640_4c1c_b153_2c20e3bd4863; initial 0
- DAF_ugmL: symbol mwa04d4ef5_0c80_4f21_8238_fe69770c1b05; initial 0
- Vn_ugmL: symbol mwe3f74ac6_ee85_44ba_8b07_a35a305ec2c1; initial 0
- Cn_ugmL: symbol mw43392936_e299_4891_89da_819acae8a437; initial 0
- CD59_ugmL: symbol mwc5aec9f3_096d_4f80_be45_445ff14d90f5; initial 0
- NumC8 host: symbol mw054b31b9_ced2_4e80_87b3_64bcbc4f855f; initial 0
- NumC9 host: symbol mw90d72569_6633_4c24_9bb3_99782c8bd17b; initial 0
- Erythrocytes_uM: symbol mw69ef1201_c624_479d_9761_6839f82ca5fd; initial 0
- Hemoglobin_g_dL: symbol mw321746d5_7d5c_4356_a4b1_15fe57557e26; initial 0
- Erythrocytes_N_L: symbol mwb12eecaa_a5f3_4796_a6b0_621255476677; initial 0
- Hematocrit_Percent: symbol mwc1ef2863_4798_40f7_a850_d09136579bbd; initial 0
- LDH_U_L: symbol mw5da4ba48_39ea_49df_b976_435d6c1414e9; initial 0
- C3(H2O) fluid: symbol mw273fa53e_ccdb_403d_9800_4780eff90a1a; initial 0
- C3(H2O)B fluid: symbol mwde855912_f957_4171_8738_453d368418c9; initial 0
- C3(H2O)H fluid: symbol mw85fa79f3_097f_4153_8d55_74e003585e9d; initial 0
- C3(H2O)CR1 fluid: symbol mwf6a337e6_a575_4113_9550_658de4c02825; initial 0
- C3(H2O)Bb fluid: symbol mwf55d87f2_d2ec_4889_95f4_e962b3ec31e4; initial 0
- Bb: symbol mwbabd4b7e_7e4b_4026_b213_3d929c9f67fb; initial 0
- C3(H2O)BbH fluid: symbol mw79c40278_a7b8_4d86_81dc_8fcd0d47ea04; initial 0
- Ba: symbol mw324e42b5_dfa8_4666_83f4_94ca4a6567c8; initial 0
- nfC3b: symbol mw9f5c6ed3_12af_4a59_bd44_23c513388c89; initial 0
- C3b fluid: symbol mw6a9728a9_efc8_4fa7_a05a_42207d052670; initial 0
- nhC3b: symbol mwabdc7812_3e0b_41dc_b40e_6d109eae274d; initial 0
- C3bB fluid: symbol mw608ef759_ad7a_46cf_8c1c_a4575ef46c52; initial 0
- C3bH fluid: symbol mwb8ede798_5b8e_46c7_afa2_bb5006e8c6fd; initial 0
- C3bCR1 fluid: symbol mwa321bab6_a2e9_45ab_a8e7_87c3ab55cf9c; initial 0
- C3bBb fluid: symbol mw77e9bade_dc51_45f6_ac6a_f3961cb47231; initial 0
- C3bBbH fluid: symbol mwe08aaf96_05e2_4a8c_bab4_1d11a6d27916; initial 0
- C3bBbCR1 fluid: symbol mwab6f4117_64b9_4a3f_9fe5_046dd7dcc4be; initial 0
- C3bBb host: symbol mw55d4ced8_ad29_4ed6_a276_20a3c32a3150; initial 0
- C3bBbC3b host: symbol mwfe814875_6751_40c8_af2b_d6769d831dfc; initial 0
- C3bBbC3bCR1 host: symbol mwab053a3e_49bd_4f45_977f_db227fbdb4be; initial 0
- C3b host: symbol mw9f3aced5_9cd0_4029_9449_510042f076d4; initial 0
- C3bBbC3bDAF host: symbol mw0e1fadb2_05f4_4dba_8012_ae1075854417; initial 0
- C3bBbC3bH host: symbol mwb776c6b5_d6ae_4614_a249_c952eb798cdf; initial 0
- C3a: symbol mwbf29fa06_5b50_45b3_9558_680b846d4c6a; initial 0
- C3bBbP host: symbol mw18fb4557_34fe_4ff0_b4e8_2c56baca7316; initial 0
- C3bBbC3bP host: symbol mwcd84bc51_91c1_45ae_a937_d0621076ff55; initial 0
- C3bBP host: symbol mw7b28ddf2_0a41_4bd7_8cd6_0c4e34b0025e; initial 0
- iC3b host: symbol mw92a89156_800b_4a8d_8fba_8519690e2dc3; initial 0
- iC3bP host: symbol mw4a6cdb0c_c76f_4a91_9684_baaf4026bd39; initial 0
- C3bBbC3bPC5 host: symbol mwe610fac2_4ee6_40a4_b4fd_3c0ae93272d8; initial 0
- C3bBbC3bC5 host: symbol mw4573f310_42e5_47cb_a1c4_03c62984bbbb; initial 0
- C3bBbC3bPC5b host: symbol mwbdadcfbc_37dd_4df8_9add_c49c25d1af96; initial 0
- C3bBbC3bC5b host: symbol mw0890ae34_4b8a_4144_bbd1_a7241ff428f3; initial 0
- C3bBbC3bPC5bC6 host: symbol mw0e7b3638_eb24_4015_9297_e099c3dea2a9; initial 0
- C3bBbC3bC5bC6 host: symbol mw571b845b_bd5c_4c9a_8570_0bb6c7eeb649; initial 0
- hC5b7 fluid: symbol mw79b1ce63_51ab_4c88_a460_e12be49c5a19; initial 0
- C5b: symbol mw52ab04d8_872e_4c53_b907_3f0881a76229; initial 0
- C5a: symbol mw9a3c7834_9cee_437e_94c4_aebceeff7669; initial 0
- C5b7 host: symbol mw5cad73b3_3cee_4c20_90df_648c11966703; initial 0
- C3bCR1 host: symbol mw3c8192b3_56e0_4c6a_a3e6_df732374c78e; initial 0
- C3bH host: symbol mw1d4b2b2e_4042_47f8_a4bb_3299721f2230; initial 0
- C3bB host: symbol mwdb41822f_a238_4ba7_8b79_a9bf41b521ec; initial 0
- C3bBbH host: symbol mwe3ea3c89_328c_4b6e_b7a1_0bddff9ce9f2; initial 0
- C3bBbCR1 host: symbol mw8da08d36_4420_4d64_b336_a6916df622e0; initial 0
- C3bBbDAF host: symbol mw68bf421c_bea5_474b_adcc_60a9a55e1a98; initial 0
- iC3bCR1 host: symbol mw8bcd4844_12f2_44f8_8081_2eff62522a77; initial 0
- C3dg host: symbol mw7a422ae4_a532_4deb_a9a5_6b67f23c2a50; initial 0
- iC3b fluid: symbol mw6d8266d0_a349_4673_8370_ebd8f60e57ee; initial 0
- iC3bCR1 fluid: symbol mwdd00f51a_74b1_4a86_be39_530eff22d37e; initial 0
- C3dg fluid: symbol mw48662dbf_b251_423d_a177_6e4be8bd55b7; initial 0
- C5b7 micelle: symbol mw3f4f4c70_8e9e_4aaa_9a41_603985215f90; initial 0
- C5b8 fluid: symbol mwd29c8155_ac60_4f39_8c55_440d0e111284; initial 0
- CnC5b7 fluid: symbol mw23913c08_8d46_4419_b293_23428518c2b1; initial 0
- VnC5b7 fluid: symbol mw6e1eebae_29d8_403d_bb6f_5531a1320ed2; initial 0
- C5b8 host: symbol mw504d23f0_0d5d_43e1_9d05_1898ae6b302a; initial 0
- C5b9_1 host: symbol mw2e6d2a87_5c55_4781_8fdb_5b7492da4c35; initial 0
- C5b9_2 host: symbol mw0d40ead7_7809_45b0_a89a_5de4a6d1e08b; initial 0
- C5b9_3 host: symbol mwbb4f57b2_2613_4ecd_a5ee_902a7fd5a1d5; initial 0
- C5b9_4 host: symbol mw457c13a0_37c5_4c23_bf1e_164cb8366d04; initial 0
- C5b9_5 host: symbol mw75cd79c3_a5d3_408e_86f5_c5c6b55d2511; initial 0
- C5b9_6 host: symbol mw3e23e5b3_15bb_4865_94b9_299046c51a65; initial 0
- C5b9_7 host: symbol mw3bb023e0_fb8b_457d_b368_01639e345c6c; initial 0
- C5b9_8 host: symbol mw86af4095_7999_4673_a734_e1b13d33fbea; initial 0
- C5b9_9 host: symbol mwea42803e_8cad_47dd_93e8_f21d75bb0907; initial 0
- C5b9_10 host: symbol mw74998558_8714_4f1d_81ad_9c59ff1fa095; initial 0
- C5b9_11 host: symbol mw9e771669_4aec_47f9_ab6e_febad25ff1bb; initial 0
- C5b9_12 host: symbol mwada3f452_02a7_4e75_b4d1_35f9149aa91c; initial 0
- C5b9_13 host: symbol mwa2f44ef5_5c8f_48c8_b3ad_a1669c4d30fe; initial 0
- C5b9_14 host: symbol mwa833298c_146a_4a3d_8359_d1673ac3bb3b; initial 0
- C5b9_15 host: symbol mwb0ac3a1e_9abb_435f_b666_995e4c145eb2; initial 0
- C5b9_16 host: symbol mwbb543fdf_7320_4956_bd1a_e0e4c44a99e6; initial 0
- C5b9_17 host: symbol mwca314b47_f803_4e4b_a9cf_ce8884cec414; initial 0
- MAC host: symbol mwe498a987_9c23_4e23_bbe8_71197c0dcb69; initial 0
- CD59C5b9_1 host: symbol mwceea3ff1_7db6_415b_9b1c_4ed21429c9be; initial 0
- VnC5b8 fluid: symbol mw2321a44e_49ca_4db9_9099_233db363af8d; initial 0
- VnC5b9_1 fluid: symbol mw70dc8038_ce97_4f14_9458_f49661dcd6e4; initial 0
- CnC5b8 fluid: symbol mwa81c95a2_71de_49ae_89f2_b85176d03d5f; initial 0
- CnC5b9_1 fluid: symbol mw67bd76c0_52c2_48ce_aeef_63210b2f2f60; initial 0
- C5b9_1 fluid: symbol mwf78c6bc9_e590_44fb_b184_93a21c9a7eb1; initial 0
- C5drug: symbol mw9b58d5da_2cdc_4ec1_a64e_10cdd52022ca; initial 0
- C5drug C5: symbol mw164f6306_0eea_470b_829c_32f248afd135; initial 0
- Ecu: symbol mw82343bc8_0828_4baa_a116_4579650173e3; initial 0
- Ecu C5: symbol mwe2693657_97ed_473b_8a1b_741405f53884; initial 0

Reactions
1. r1: C3 => C3(H2O) fluid
   rate = mwad719b28_6c64_4ed9_a697_6f19d34a95c1 * mw07178c5a_5ecc_4564_a602_8b6164719f97 * mwef98751d_9cf8_4ecb_b595_071c7e716acf
2. r2: C3(H2O) fluid + B <=> C3(H2O)B fluid
   rate = (mwcd679bc4_b16c_48fd_87bc_e9f1168af4af * mw273fa53e_ccdb_403d_9800_4780eff90a1a * mwc3729905_5e61_4cca_b5f2_565b19ababb4 - mw93b0ace8_f297_4752_af2a_7ebf404e44a4 * mwde855912_f957_4171_8738_453d368418c9) * mwef98751d_9cf8_4ecb_b595_071c7e716acf
3. r4: C3(H2O) fluid + H <=> C3(H2O)H fluid
   rate = (mwc397bc1a_24c3_4357_88a5_60e3bd424867 * mw273fa53e_ccdb_403d_9800_4780eff90a1a * mw9e59d710_7556_4206_86b5_0a7607471950 - mwd2ddb942_886d_4c24_812c_71f71a4dbe42 * mw85fa79f3_097f_4153_8d55_74e003585e9d) * mwef98751d_9cf8_4ecb_b595_071c7e716acf
4. r5: C3(H2O) fluid + CR1 <=> C3(H2O)CR1 fluid
   rate = (mwd28d653c_4fa4_46e6_b1a5_d9b619e39d27 * mw273fa53e_ccdb_403d_9800_4780eff90a1a * mw77e4f0c3_45f6_47b3_8b14_283a2f78d947 - mwd947baaf_aadb_4cdd_8ba3_7a13b9b61203 * mwf6a337e6_a575_4113_9550_658de4c02825) * mwef98751d_9cf8_4ecb_b595_071c7e716acf
5. r8: C3(H2O)Bb fluid => C3(H2O) fluid + Bb
   rate = mw5db22208_438d_4117_8c00_8ae748e42953 * mwf55d87f2_d2ec_4889_95f4_e962b3ec31e4 * mwef98751d_9cf8_4ecb_b595_071c7e716acf
6. r9: C3(H2O)BbH fluid => H + Bb + C3(H2O) fluid
   rate = mw0efe8b12_6112_4f57_8034_6296cf755438 * mw79c40278_a7b8_4d86_81dc_8fcd0d47ea04 * mwef98751d_9cf8_4ecb_b595_071c7e716acf
7. r10: C3(H2O)B fluid + D => C3(H2O)Bb fluid + Ba + D
8. r11: C3(H2O)Bb fluid + H => C3(H2O)BbH fluid
   rate = mwc397bc1a_24c3_4357_88a5_60e3bd424867 * mwf55d87f2_d2ec_4889_95f4_e962b3ec31e4 * mw9e59d710_7556_4206_86b5_0a7607471950 * mwef98751d_9cf8_4ecb_b595_071c7e716acf
9. r12: nfC3b => C3b fluid
   rate = mwefc9f717_5d0c_4ec1_9393_a7d2b5695dce * mw9f5c6ed3_12af_4a59_bd44_23c513388c89 * mwef98751d_9cf8_4ecb_b595_071c7e716acf
10. r13: nhC3b => C3b fluid
   rate = mwefc9f717_5d0c_4ec1_9393_a7d2b5695dce * mwabdc7812_3e0b_41dc_b40e_6d109eae274d * mwef98751d_9cf8_4ecb_b595_071c7e716acf
11. r14: C3b fluid + B <=> C3bB fluid
   rate = (mw5d75781e_0127_47c6_b974_8098f4a77534 * mw6a9728a9_efc8_4fa7_a05a_42207d052670 * mwc3729905_5e61_4cca_b5f2_565b19ababb4 - mw30a2c1db_3dd9_4e69_91d1_f27b4d53045d * mw608ef759_ad7a_46cf_8c1c_a4575ef46c52) * mwef98751d_9cf8_4ecb_b595_071c7e716acf
12. r15: C3b fluid + H <=> C3bH fluid
   rate = (mwc397bc1a_24c3_4357_88a5_60e3bd424867 * mw6a9728a9_efc8_4fa7_a05a_42207d052670 * mw9e59d710_7556_4206_86b5_0a7607471950 - mwd2ddb942_886d_4c24_812c_71f71a4dbe42 * mwb8ede798_5b8e_46c7_afa2_bb5006e8c6fd) * mwef98751d_9cf8_4ecb_b595_071c7e716acf
13. r16: C3b fluid + CR1 <=> C3bCR1 fluid
   rate = (mwd28d653c_4fa4_46e6_b1a5_d9b619e39d27 * mw6a9728a9_efc8_4fa7_a05a_42207d052670 * mw77e4f0c3_45f6_47b3_8b14_283a2f78d947 - mwd947baaf_aadb_4cdd_8ba3_7a13b9b61203 * mwa321bab6_a2e9_45ab_a8e7_87c3ab55cf9c) * mwef98751d_9cf8_4ecb_b595_071c7e716acf
14. r17: C3bBb fluid => Bb + C3b fluid
   rate = mw753b20d3_a67e_4b2e_94d2_bcb744793b79 * mw77e9bade_dc51_45f6_ac6a_f3961cb47231 * mwef98751d_9cf8_4ecb_b595_071c7e716acf
15. r18: C3bBbH fluid => H + Bb + C3b fluid
   rate = mw0efe8b12_6112_4f57_8034_6296cf755438 * mwe08aaf96_05e2_4a8c_bab4_1d11a6d27916 * mwef98751d_9cf8_4ecb_b595_071c7e716acf
16. r19: C3bBbCR1 fluid => CR1 + Bb + C3b fluid
   rate = mw5e3d8ef1_cd30_43c6_92f9_37487d12581c * mwab6f4117_64b9_4a3f_9fe5_046dd7dcc4be * mwef98751d_9cf8_4ecb_b595_071c7e716acf
17. r20: C3b fluid + C3bBb host <=> C3bBbC3b host
   rate = (mwd0e06000_2cfd_49ad_9932_f7834eed3b65 * mw6a9728a9_efc8_4fa7_a05a_42207d052670 * mw55d4ced8_ad29_4ed6_a276_20a3c32a3150 - mw0487aea5_b614_4875_90e1_a1b95d2a87c9 * mwfe814875_6751_40c8_af2b_d6769d831dfc) * mwef98751d_9cf8_4ecb_b595_071c7e716acf
18. r21: C3bBbC3bCR1 host => CR1 + C3b fluid + C3b host + Bb
   rate = mw5e3d8ef1_cd30_43c6_92f9_37487d12581c * mwab053a3e_49bd_4f45_977f_db227fbdb4be * mwef98751d_9cf8_4ecb_b595_071c7e716acf
19. r22: C3bBbC3bDAF host => DAF + C3b fluid + C3b host + Bb
   rate = mw41f4e294_75e3_4bfc_98cf_3d5fa01a6549 * mw0e1fadb2_05f4_4dba_8012_ae1075854417 * mwef98751d_9cf8_4ecb_b595_071c7e716acf
20. r23: C3bBbC3bH host => H + C3b fluid + C3b host + Bb
   rate = mw0efe8b12_6112_4f57_8034_6296cf755438 * mwb776c6b5_d6ae_4614_a249_c952eb798cdf * mwef98751d_9cf8_4ecb_b595_071c7e716acf
21. r24: C3bB fluid + D => C3bBb fluid + Ba + D
22. r25: C3bBb fluid + H => C3bBbH fluid
   rate = mwc397bc1a_24c3_4357_88a5_60e3bd424867 * mw9e59d710_7556_4206_86b5_0a7607471950 * mw77e9bade_dc51_45f6_ac6a_f3961cb47231 * mwef98751d_9cf8_4ecb_b595_071c7e716acf
23. r26: CR1 + C3bBb fluid => C3bBbCR1 fluid
   rate = mwd28d653c_4fa4_46e6_b1a5_d9b619e39d27 * mw77e4f0c3_45f6_47b3_8b14_283a2f78d947 * mw77e9bade_dc51_45f6_ac6a_f3961cb47231 * mwef98751d_9cf8_4ecb_b595_071c7e716acf
24. r27: C3 => C3a + nfC3b
25. r28: C3 + C3bBb fluid => C3a + nfC3b + C3bBb fluid
   rate = mw9ee724fa_6f4f_4d59_94a6_8eb66db916e1 * mwad719b28_6c64_4ed9_a697_6f19d34a95c1 * mw77e9bade_dc51_45f6_ac6a_f3961cb47231 / (mw7603bbc9_8bc9_48c1_ab04_f0bf9eac3fc4 + mwad719b28_6c64_4ed9_a697_6f19d34a95c1) * mwef98751d_9cf8_4ecb_b595_071c7e716acf
26. r29: nfC3b + Surface host => C3b host
   rate = mw751175c9_d978_4889_a07e_108b4dc67e50 * mw9f5c6ed3_12af_4a59_bd44_23c513388c89 * mw2c24dcd1_8d05_4ff8_a502_0492c1b800b9 * mwef98751d_9cf8_4ecb_b595_071c7e716acf
27. pr3: C3bBbP host => P + C3b host + Bb
   rate = mw3c830472_1a3b_4a34_ba1b_c0c4cf1e4a52 * mw18fb4557_34fe_4ff0_b4e8_2c56baca7316 * mwef98751d_9cf8_4ecb_b595_071c7e716acf
28. pr14: C3 + C3bBbP host => C3a + nhC3b + C3bBbP host
   rate = mwb33ea275_845f_4722_8601_6fb3191d0361 * mwad719b28_6c64_4ed9_a697_6f19d34a95c1 * mw18fb4557_34fe_4ff0_b4e8_2c56baca7316 / (mwc67074c4_f4d1_46d7_8b52_f97570930be4 + mwad719b28_6c64_4ed9_a697_6f19d34a95c1) * mwef98751d_9cf8_4ecb_b595_071c7e716acf
29. pr16: C3bBbP host + nhC3b => C3bBbC3bP host
   rate = mwd0e06000_2cfd_49ad_9932_f7834eed3b65 * mw18fb4557_34fe_4ff0_b4e8_2c56baca7316 * mwabdc7812_3e0b_41dc_b40e_6d109eae274d * mwef98751d_9cf8_4ecb_b595_071c7e716acf
30. pr24: C3bBP host + D => C3bBbP host + Ba + D
31. pr21: C3bBb host + P => C3bBbP host
   rate = mwcd8462f8_76da_4053_a1b5_2d79292d7a7f * mw55d4ced8_ad29_4ed6_a276_20a3c32a3150 * mw87cd25f2_00a3_4fa4_bd58_e08bf0e6c6b0 * mwef98751d_9cf8_4ecb_b595_071c7e716acf
32. pr23: C3bBbP host + C3b fluid => C3bBbC3bP host
   rate = mwd0e06000_2cfd_49ad_9932_f7834eed3b65 * mw18fb4557_34fe_4ff0_b4e8_2c56baca7316 * mw6a9728a9_efc8_4fa7_a05a_42207d052670 * mwef98751d_9cf8_4ecb_b595_071c7e716acf
33. pr31: iC3b host + P <=> iC3bP host
   rate = (mwdf711c37_cd5b_4760_a20a_c6d2a2925990 * mw92a89156_800b_4a8d_8fba_8519690e2dc3 * mw87cd25f2_00a3_4fa4_bd58_e08bf0e6c6b0 - mw88106957_7e70_44b1_a92a_9438ea505216 * mw4a6cdb0c_c76f_4a91_9684_baaf4026bd39) * mwef98751d_9cf8_4ecb_b595_071c7e716acf
34. pr33_1: C3bBbC3b host + P <=> C3bBbC3bP host
   rate = (mwcd8462f8_76da_4053_a1b5_2d79292d7a7f * mwfe814875_6751_40c8_af2b_d6769d831dfc * mw87cd25f2_00a3_4fa4_bd58_e08bf0e6c6b0 - mw2760a722_4da9_4006_9f3d_49f86d1bc4a4 * mwcd84bc51_91c1_45ae_a937_d0621076ff55) * mwef98751d_9cf8_4ecb_b595_071c7e716acf
35. pr32: C3bBbC3bPC5 host => C3bBbC3bC5 host + P
   rate = mw2760a722_4da9_4006_9f3d_49f86d1bc4a4 * mwe610fac2_4ee6_40a4_b4fd_3c0ae93272d8 * mwef98751d_9cf8_4ecb_b595_071c7e716acf
36. pr33: C3bBbC3bPC5b host => C3bBbC3bC5b host + P
   rate = mw2760a722_4da9_4006_9f3d_49f86d1bc4a4 * mwbdadcfbc_37dd_4df8_9add_c49c25d1af96 * mwef98751d_9cf8_4ecb_b595_071c7e716acf
37. pr34: C3bBbC3bPC5bC6 host => C3bBbC3bC5bC6 host + P
   rate = mw2760a722_4da9_4006_9f3d_49f86d1bc4a4 * mw0e7b3638_eb24_4015_9297_e099c3dea2a9 * mwef98751d_9cf8_4ecb_b595_071c7e716acf
38. pr35: C3bBbC3bPC5bC6 host + C7 => C3bBbC3bP host + hC5b7 fluid
   rate = mw3b194561_3bde_4f67_989c_91039efa72bb * mw0e7b3638_eb24_4015_9297_e099c3dea2a9 * mwe1946e1d_b8e1_498a_a692_fe04a324731b * mwef98751d_9cf8_4ecb_b595_071c7e716acf
39. pr37: C3bBbC3bPC5b host => C3bBbC3bP host + C5b
   rate = mw1c4e4f58_18e0_4da1_9b99_28aa1f2d46d6 * mwbdadcfbc_37dd_4df8_9add_c49c25d1af96 * mwef98751d_9cf8_4ecb_b595_071c7e716acf
40. pr38: C3bBbC3bP host + C5 => C5a + C3bBbC3bPC5b host
   rate = mw368f2078_53bb_40ed_8a51_f1585af22c43 * mwcd84bc51_91c1_45ae_a937_d0621076ff55 * mw5210442a_881c_4fda_870b_2601c91b5614 / (mw53d0e944_970d_4684_bc39_640e436b58e9 + mw5210442a_881c_4fda_870b_2601c91b5614) * mwef98751d_9cf8_4ecb_b595_071c7e716acf
41. pr39: C3bBbC3bPC5b host + C6 <=> C3bBbC3bPC5bC6 host
   rate = (mw4dfae617_cd0c_4737_b58c_3b4e2a242a0f * mwbdadcfbc_37dd_4df8_9add_c49c25d1af96 * mwb1137e56_3ec1_4117_99af_4ed7d0677174 - mw8220d560_f82d_40d1_ac74_91a0510adc8d * mw0e7b3638_eb24_4015_9297_e099c3dea2a9) * mwef98751d_9cf8_4ecb_b595_071c7e716acf
42. r30: C3 + C3bBb host => C3a + nhC3b + C3bBb host
   rate = mw9ee724fa_6f4f_4d59_94a6_8eb66db916e1 * mwad719b28_6c64_4ed9_a697_6f19d34a95c1 * mw55d4ced8_ad29_4ed6_a276_20a3c32a3150 / (mw7603bbc9_8bc9_48c1_ab04_f0bf9eac3fc4 + mwad719b28_6c64_4ed9_a697_6f19d34a95c1) * mwef98751d_9cf8_4ecb_b595_071c7e716acf
43. r31: nhC3b + Surface host => C3b host
   rate = mw32123169_30d4_42a5_bf90_24b55b9f52d6 * mwabdc7812_3e0b_41dc_b40e_6d109eae274d * mw2c24dcd1_8d05_4ff8_a502_0492c1b800b9 * 15.6 * mwef98751d_9cf8_4ecb_b595_071c7e716acf
44. r32: nhC3b + C3bBb host => C3bBbC3b host
   rate = mwd0e06000_2cfd_49ad_9932_f7834eed3b65 * mwabdc7812_3e0b_41dc_b40e_6d109eae274d * mw55d4ced8_ad29_4ed6_a276_20a3c32a3150 * mwef98751d_9cf8_4ecb_b595_071c7e716acf
45. r33: hC5b7 fluid + Surface host + Surface host + Surface host + Surface host => C5b7 host
   rate = mw4d7c3d25_cf82_41f0_8aa4_b86814b83857 * mw79b1ce63_51ab_4c88_a460_e12be49c5a19 * mw2c24dcd1_8d05_4ff8_a502_0492c1b800b9 * 1.4 * mwef98751d_9cf8_4ecb_b595_071c7e716acf
46. r34: C3b host + CR1 <=> C3bCR1 host
   rate = (mwd28d653c_4fa4_46e6_b1a5_d9b619e39d27 * mw9f3aced5_9cd0_4029_9449_510042f076d4 * mw77e4f0c3_45f6_47b3_8b14_283a2f78d947 - mwd947baaf_aadb_4cdd_8ba3_7a13b9b61203 * mw3c8192b3_56e0_4c6a_a3e6_df732374c78e) * mwef98751d_9cf8_4ecb_b595_071c7e716acf
47. r35: C3b host + H <=> C3bH host
   rate = (mw1cfb06f9_e2c0_442f_90ff_65134ea85f13 * mw9f3aced5_9cd0_4029_9449_510042f076d4 * mw9e59d710_7556_4206_86b5_0a7607471950 - mwd2ddb942_886d_4c24_812c_71f71a4dbe42 * mw1d4b2b2e_4042_47f8_a4bb_3299721f2230) * mwef98751d_9cf8_4ecb_b595_071c7e716acf
48. r36: C3b host + B <=> C3bB host
   rate = (mw5d75781e_0127_47c6_b974_8098f4a77534 * mw9f3aced5_9cd0_4029_9449_510042f076d4 * mwc3729905_5e61_4cca_b5f2_565b19ababb4 - mw30a2c1db_3dd9_4e69_91d1_f27b4d53045d * mwdb41822f_a238_4ba7_8b79_a9bf41b521ec) * mwef98751d_9cf8_4ecb_b595_071c7e716acf
49. r37: C3bBbH host => H + Bb + C3b host
   rate = mw0efe8b12_6112_4f57_8034_6296cf755438 * mwe3ea3c89_328c_4b6e_b7a1_0bddff9ce9f2 * mwef98751d_9cf8_4ecb_b595_071c7e716acf
50. r37_0: C3bBb host => Bb + C3b host
   rate = mw753b20d3_a67e_4b2e_94d2_bcb744793b79 * mw55d4ced8_ad29_4ed6_a276_20a3c32a3150 * mwef98751d_9cf8_4ecb_b595_071c7e716acf
51. r38: C3bBbCR1 host => CR1 + Bb + C3b host
   rate = mw5e3d8ef1_cd30_43c6_92f9_37487d12581c * mw8da08d36_4420_4d64_b336_a6916df622e0 * mwef98751d_9cf8_4ecb_b595_071c7e716acf
52. r39: C3bBbDAF host => DAF + Bb + C3b host
   rate = mw41f4e294_75e3_4bfc_98cf_3d5fa01a6549 * mw68bf421c_bea5_474b_adcc_60a9a55e1a98 * mwef98751d_9cf8_4ecb_b595_071c7e716acf
53. r40: C3bBbC3b host => Bb + C3b host + C3b fluid
   rate = mw0487aea5_b614_4875_90e1_a1b95d2a87c9 * mwfe814875_6751_40c8_af2b_d6769d831dfc * mwef98751d_9cf8_4ecb_b595_071c7e716acf
54. r41: C3bB host + D => C3bBb host + Ba + D
55. r42: C3bBb host + H => C3bBbH host
   rate = mw1cfb06f9_e2c0_442f_90ff_65134ea85f13 * mw55d4ced8_ad29_4ed6_a276_20a3c32a3150 * mw9e59d710_7556_4206_86b5_0a7607471950 * mwef98751d_9cf8_4ecb_b595_071c7e716acf
56. r43: C3bBb host + CR1 => C3bBbCR1 host
   rate = mwd28d653c_4fa4_46e6_b1a5_d9b619e39d27 * mw55d4ced8_ad29_4ed6_a276_20a3c32a3150 * mw77e4f0c3_45f6_47b3_8b14_283a2f78d947 * mwef98751d_9cf8_4ecb_b595_071c7e716acf
57. r44: C3bBb host + DAF => C3bBbDAF host
   rate = mw5478af0e_dfd1_4d49_848b_2d7ee0d206de * mw55d4ced8_ad29_4ed6_a276_20a3c32a3150 * mwb77f7a98_d479_471b_a7cf_1639ed00e82c * mwef98751d_9cf8_4ecb_b595_071c7e716acf
58. r45: C3bCR1 host + I => CR1 + iC3b host + I
59. r46: iC3b host + CR1 <=> iC3bCR1 host
   rate = (mw3f6263a9_88d9_4400_aecb_c0fb84339f8b * mw92a89156_800b_4a8d_8fba_8519690e2dc3 * mw77e4f0c3_45f6_47b3_8b14_283a2f78d947 - mw87b30178_2e42_4eb2_bd20_a76d7755e81a * mw8bcd4844_12f2_44f8_8081_2eff62522a77) * mwef98751d_9cf8_4ecb_b595_071c7e716acf
60. r47: C3bH host + I => H + iC3b host + I
61. r48: iC3bCR1 host + I => CR1 + C3dg host + I
62. r49: C3bH fluid + I => H + iC3b fluid + I
63. r50: iC3b fluid + CR1 <=> iC3bCR1 fluid
   rate = (mw3f6263a9_88d9_4400_aecb_c0fb84339f8b * mw6d8266d0_a349_4673_8370_ebd8f60e57ee * mw77e4f0c3_45f6_47b3_8b14_283a2f78d947 - mw87b30178_2e42_4eb2_bd20_a76d7755e81a * mwdd00f51a_74b1_4a86_be39_530eff22d37e) * mwef98751d_9cf8_4ecb_b595_071c7e716acf
64. r51: C3bCR1 fluid + I => CR1 + iC3b fluid + I
65. r52: iC3bCR1 fluid + I => CR1 + C3dg fluid + I
66. r53: C3bBbC3b host + CR1 => C3bBbC3bCR1 host
   rate = mwd28d653c_4fa4_46e6_b1a5_d9b619e39d27 * mwfe814875_6751_40c8_af2b_d6769d831dfc * mw77e4f0c3_45f6_47b3_8b14_283a2f78d947 * mwef98751d_9cf8_4ecb_b595_071c7e716acf
67. r54: C3bBbC3b host + DAF => C3bBbC3bDAF host
   rate = mw5478af0e_dfd1_4d49_848b_2d7ee0d206de * mwfe814875_6751_40c8_af2b_d6769d831dfc * mwb77f7a98_d479_471b_a7cf_1639ed00e82c * mwef98751d_9cf8_4ecb_b595_071c7e716acf
68. r55: C3bBbC3b host + H => C3bBbC3bH host
   rate = mw1cfb06f9_e2c0_442f_90ff_65134ea85f13 * mwfe814875_6751_40c8_af2b_d6769d831dfc * mw9e59d710_7556_4206_86b5_0a7607471950 * mwef98751d_9cf8_4ecb_b595_071c7e716acf
69. r57: C3bBbC3bC5b host => C5b + C3bBbC3b host
   rate = mw1c4e4f58_18e0_4da1_9b99_28aa1f2d46d6 * mw0890ae34_4b8a_4144_bbd1_a7241ff428f3 * mwef98751d_9cf8_4ecb_b595_071c7e716acf
70. r58: C3bBbC3bC5bC6 host + C7 => C3bBbC3b host + hC5b7 fluid
   rate = mw3b194561_3bde_4f67_989c_91039efa72bb * mw571b845b_bd5c_4c9a_8570_0bb6c7eeb649 * mwe1946e1d_b8e1_498a_a692_fe04a324731b * mwef98751d_9cf8_4ecb_b595_071c7e716acf
71. r59: C3bBbC3b host + C5 => C5a + C3bBbC3bC5b host
   rate = mw368f2078_53bb_40ed_8a51_f1585af22c43 * mwfe814875_6751_40c8_af2b_d6769d831dfc * mw5210442a_881c_4fda_870b_2601c91b5614 / (mw53d0e944_970d_4684_bc39_640e436b58e9 + mw5210442a_881c_4fda_870b_2601c91b5614) * mwef98751d_9cf8_4ecb_b595_071c7e716acf
72. r60: C3bBbC3bC5b host + C6 <=> C3bBbC3bC5bC6 host
   rate = (mw4dfae617_cd0c_4737_b58c_3b4e2a242a0f * mw0890ae34_4b8a_4144_bbd1_a7241ff428f3 * mwb1137e56_3ec1_4117_99af_4ed7d0677174 - mw8220d560_f82d_40d1_ac74_91a0510adc8d * mw571b845b_bd5c_4c9a_8570_0bb6c7eeb649) * mwef98751d_9cf8_4ecb_b595_071c7e716acf

This is Caruso2020 - Alternative Complement Pathway model (BioModels MODEL2206230002).



SBML export of the Alternative Complement Pathway model published by Caruso et al. 2020 (part 1 of 3)